Data on one enzyme class from the literature (BRENDA)
Reaction: 2,2-dialkylglycine + pyruvate = dialkyl ketone + CO2 + L-alanine

Reaction and mechanism:
- 2,2-dialkylglycine + pyruvate = dialkyl ketone + CO2 + L-alanine (cooperativity does not play a role in catalysis or regulation); Burkholderia cepacia [Zhou 1998]
- 2,2-dialkylglycine + pyruvate = dialkyl ketone + CO2 + L-alanine (kinetics of inhibition); Burkholderia cepacia [Liu 2002]
- 2,2-dialkylglycine + pyruvate = dialkyl ketone + CO2 + L-alanine (kinetics, a rate-limiting, concerted Calpha-decarboxylation/c4-protonation mechanism for the AIB decarboxylation reaction and rapid equilibrium quinoid formation followed by rate-limiting protonation to the ketimine intermediate for the L-alanine transamination half-reaction); Burkholderia cepacia [Zhou 2001]
- 2,2-dialkylglycine + pyruvate = dialkyl ketone + CO2 + L-alanine (mechanism); Burkholderia cepacia [Zhou 1999, Malashkevich 1999]
- 2,2-dialkylglycine + pyruvate = dialkyl ketone + CO2 + L-alanine (model in which the interaction between a carboxylate group in the B subsite and Arg406 is a prerequisite to proton donation to and removal from Calpha); Burkholderia cepacia [Sun 1998a]
- 2,2-dialkylglycine + pyruvate = dialkyl ketone + CO2 + L-alanine (pH-studies on the mechanism); Burkholderia cepacia [Zhou 1999]
- 2,2-dialkylglycine + pyruvate = dialkyl ketone + CO2 + L-alanine (the reaction of the slower substrates L-phenylglycine and 1-aminocyclohexane-1-carboxylate may have external aldimine formation as the rate-determining step. The biphasic reactions of 2-methyl-2-aminomalonate, 1-aminocyclopentane-1-carboxylate, isopropylamine and Gly all have external aldimine formation as the rapid observable step); Burkholderia cepacia [Sun 1998b]

Natural substrates and products:
- 2,2-dialkylglycine + pyruvate -> dialkyl ketone + CO2 + L-alanine; Burkholderia cepacia [Bassyouni 2012]

Substrates and products:
- 1-Amino-1-cyclohexane-carboxylate + pyruvate -> L-Ala + ? + CO2; Burkholderia cepacia [Sun 1998a]
- 1-Amino-1-cyclopentane-carboxylate + pyruvate -> L-Ala + ? + CO2; Burkholderia cepacia [Sun 1998a]
- 2-Aminoisobutanoate + 2-oxobutanoate -> Acetone + ? + CO2; Fusarium solani [Esaki 1994]
- 2-Aminoisobutanoate + 2-oxoisopentanoate -> Acetone + ? + CO2; Fusarium solani [Esaki 1994]
- 2-Aminoisobutanoate + 2-oxopentanoate -> Acetone + ? + CO2; Fusarium solani [Esaki 1994]
- 2-Aminoisobutanoate + glyoxylate -> Acetone + ? + CO2; Fusarium solani [Esaki 1994]
- 2-Aminoisobutanoate + pyruvate -> L-Ala + acetone + CO2; Burkholderia cepacia, Aspergillus oryzae, Fusarium solani, Aspergillus parasiticus, Aspergillus candidus, Mucor globosus, Aspergillus sojae, Fusarium merismoides [Keller 1979, Lamatiniere 1971, Sun 1998a, Esaki 1994, Liu 2004, Fogle 2005]
- 2-Aminoisobutanoate + pyruvate -> L-Ala + acetone + CO2 (reverse of decarboxylationin is not deteced, exchange transamination between L-Ala and pyruvate is reversible); Pseudomonas sp. [Bailey 1967]
- 2-aminoisobutyrate + pyruvate -> L-Ala + acetone + CO2; Burkholderia cepacia [Zhou 1999, Schnackerz 2006]
- 2-Oxobutanoate + DL-homocysteine -> ? (weak activity); Pseudomonas sp. [Koide 1981]
- 2-Oxobutanoate + DL-Ile -> ?; Pseudomonas sp. [Bailey 1967]
- 2-Oxobutanoate + L-2-aminobutanoate -> ?; Pseudomonas sp. [Koide 1981]
- 2-Oxobutanoate + L-Ala -> ?; Pseudomonas sp. [Koide 1981, Bailey 1967]
- 2-Oxobutanoate + L-citrulline -> ? (weak activity); Pseudomonas sp. [Koide 1981]
- 2-Oxobutanoate + L-Cys -> ? (weak activity); Pseudomonas sp. [Koide 1981]
- 2-Oxobutanoate + L-Leu -> ? (weak activity); Pseudomonas sp. [Koide 1981]
- 2-Oxobutanoate + L-Met -> ? (weak activity); Pseudomonas sp. [Koide 1981]
- 2-Oxobutanoate + L-norleucine -> ?; Pseudomonas sp. [Koide 1981]
- 2-Oxobutanoate + L-norvaline -> ?; Pseudomonas sp. [Koide 1981]
- 2-Oxobutanoate + S-methyl-L-Cys -> ?; Pseudomonas sp. [Koide 1981]
- 2-Oxohexanoate + DL-Ile -> ?; Pseudomonas sp. [Bailey 1967]
- 2-Oxohexanoate + L-Ala -> ?; Pseudomonas sp. [Bailey 1967]
- 2-Oxohexanoate + L-Ala -> ? (81% of the activity with 2-oxobutanoate); Pseudomonas sp. [Koide 1981]
- 2-Oxopentanoate + DL-Ile -> ?; Pseudomonas sp. [Bailey 1967]
- 2-Oxopentanoate + L-Ala -> ?; Pseudomonas sp. [Bailey 1967]
- 2-Oxopentanoate + L-Ala -> ? (135% of the activity with 2-oxobutanoate); Pseudomonas sp. [Koide 1981]
- alpha-Aminomalonate + pyruvate + O2 -> Ala + ? + CO2; Burkholderia cepacia [Sun 1998a]
- alpha-Aminomalonate + pyruvate -> Gly + ? + CO2 (nonoxidative decarboxylation); Burkholderia cepacia [Sun 1998a]
- Cycloleucine + pyruvate -> L-Ala + ? + CO2; Fusarium solani [Esaki 1994]
- Cycloleucine + pyruvate -> L-Ala + ? + CO2 (reverse of decarboxylation is not deteced, exchange transamination between L-Ala and pyruvate is reversible); Pseudomonas sp. [Bailey 1967]
- D-Ala + pyruvate -> L-Ala + ? + CO2; Burkholderia cepacia [Sun 1998a]
- D-Ala + pyruvate -> L-Ala + ? + CO2 (no activity); Fusarium solani [Esaki 1994]
- Gly + pyruvate -> L-Ala + ? + CO2; Burkholderia cepacia [Sun 1998a]
- Glyoxalate + DL-Ile -> ?; Pseudomonas sp. [Bailey 1967]
- Glyoxalate + L-Ala -> ?; Pseudomonas sp. [Bailey 1967]
- Isopropylamine + pyruvate -> L-Ala + ? + CO2; Burkholderia cepacia [Sun 1998a]
- Isovaline + pyruvate -> L-Ala + butanone + CO2; Burkholderia cepacia [Schnackerz 2006]
- Isovaline + pyruvate -> L-Ala + butanone + CO2 (,reverse of decarboxylation is not deteced, exchange transamination between L-Ala and pyruvate is reversible); Pseudomonas sp. [Bailey 1967]
- L-Ala + 2-oxobutanoate -> Pyruvate + ? + CO2; Fusarium solani [Esaki 1994]
- L-Ala + 2-oxoisopentanoate -> Pyruvate + ? + CO2; Fusarium solani [Esaki 1994]
- L-Ala + 2-oxopentanoate -> Pyruvate + ? + CO2; Fusarium solani [Esaki 1994]
- L-Ala + glyoxylate -> Pyruvate + ? + CO2; Fusarium solani [Esaki 1994]
- L-Ala + pyruvate -> L-Ala + ? + CO2; Burkholderia cepacia [Sun 1998a]
- L-Phenylglycine + pyruvate -> L-Ala + ? + CO2; Burkholderia cepacia [Sun 1998a]
- Pyruvate + 2-aminoisobutanoate -> ?; Burkholderia cepacia [Zhou 1999]
- Pyruvate + DL-Ile -> ?; Pseudomonas sp. [Bailey 1967]
- Pyruvate + Gly -> ?; Burkholderia cepacia [Sun 1998a]
- Pyruvate + isopropylamine -> ?; Burkholderia cepacia [Sun 1998a]
- Pyruvate + L-Ala -> ?; Pseudomonas sp., Burkholderia cepacia [Bailey 1967, Sun 1998a]

Cofactors:
- pyridoxal 5'-phosphate; Burkholderia cepacia [Toney 1995]
- pyridoxal 5'-phosphate (dependent on); Burkholderia cepacia [Hohenester 1994, Zhou 1998, Zhou 1999, Liu 2004]
- pyridoxal 5'-phosphate (enzyme contains bound pyridoxal phosphate); Burkholderia cepacia [Lamatiniere 1971]
- pyridoxal 5'-phosphate (required. Km: 0.005 mM); Pseudomonas sp. [Bailey 1967]

Metals and ions:
- a binding site for alkali metal ions is close to the active site. Exchange of K+ for Na+ at this site is shown to affect the conformation of two active site residues; Burkholderia cepacia [Hohenester 1994]
- hysteretic enzyme whose conformational distribution is controlled by the identity of the alkali metal ion bound near the active site; Burkholderia cepacia [Zhou 1998]
- Ba2+ (gives 10fold lower activity compared to monovalent alkali cations of similar ionic radius, increases association of pyridoxal 5'-phosphate and decreases dissociation rate constant of pyridoxal 5'-phosphate); Burkholderia cepacia [Liu 2004]
- Ca2+ (gives 10fold lower activity compared to monovalent alkali cations of similar ionic radius); Burkholderia cepacia [Liu 2004]
- Cs+ (activates to a lesser extent than K+); Burkholderia cepacia [Liu 2004]
- K+ (activates); Burkholderia cepacia [Hohenester 1994, Zhou 1998, Schnackerz 2006]
- K+ (activity is dependent on cations. K+ is the monovalent cation with the optimal size for catalytic activity, increases association of pyridoxal 5'-phosphate and decreases dissociation rate constant of pyridoxal 5'-phosphate); Burkholderia cepacia [Liu 2004]
- K+ (the K+-activated enzyme in solution exists in two conformations differing in catalytic competence); Burkholderia cepacia [Zhou 1998]
- Li+ (activates to a lesser extent than K+); Burkholderia cepacia [Liu 2004]
- Mg2+ (gives 10fold lower activity compared to monovalent alkali cations of similar ionic radius); Burkholderia cepacia [Liu 2004]
- Na+ (activates to a lesser extent than K+, increases association of pyridoxal 5'-phosphate and decreases dissociation rate constant of pyridoxal 5'-phosphate); Burkholderia cepacia [Liu 2004]
- NH4+ (activates); Burkholderia cepacia [Schnackerz 2006]
- NH4+ (activates to a lesser extent than K+); Burkholderia cepacia [Liu 2004]
- Rb+ (activates); Burkholderia cepacia [Hohenester 1994, Zhou 1998]
- Rb+ (activates to a lesser extent than K+); Burkholderia cepacia [Liu 2004]
- Tl+ (activates to a lesser extent than K+); Burkholderia cepacia [Liu 2004]

Inhibitors (-):
- not inhibitory: pyruvate; Burkholderia cepacia [Zhou 1999]
- (R)-1-amino-1-methylpropanephosphonate; Burkholderia cepacia [Liu 2002]
- (R)-1-amino-1-phenylethanephosphonate; Burkholderia cepacia [Liu 2002]
- (R)-1-aminoethanephosphonate; Burkholderia cepacia [Liu 2002]
- (S)-1-aminoethanephosphonate; Burkholderia cepacia [Liu 2002]
- 1-amino-1-cyclopropane carboxylate (i.e. ACC); Burkholderia cepacia [Malashkevich 1999]
- 1-aminocyclopentanephosphonate; Burkholderia cepacia [Liu 2002]
- 1-aminocyclopropane 1-carboxylate; Burkholderia cepacia [Zhou 1998, Sun 1998b]
- 3,3,3-Trifluoro-2-aminoisobutanoate (irreversible, the inhibitor undergoes catalytic decarboxylation during the inactivation process and binds at the enzyme's active site); Burkholderia cepacia [Keller 1979]
- 5'-phosphopyridoxyl-2-methylalanine (i.e. PPL-MeAla); Burkholderia cepacia [Malashkevich 1999]
- D-cycloserine; Burkholderia cepacia [Lamatiniere 1971]
- D-cycloserine (competitive, L-isomer has 3000fold greater inhibitory potency than D-isomer); Burkholderia cepacia [Malashkevich 1999]
- Gly (competitive against 2-aminoisobutanoate); Burkholderia cepacia [Sun 1998a]
- HgCl2; Fusarium solani [Esaki 1994]
- hydroxylamine; Fusarium solani [Esaki 1994]
- iodoacetamide; Fusarium solani [Esaki 1994]
- L-Cycloserine; Burkholderia cepacia, Fusarium solani [Lamatiniere 1971, Esaki 1994]
- L-Cycloserine (competitive, L-isomer has 3000fold greater inhibitory potency than D-isomer); Burkholderia cepacia [Malashkevich 1999]
- Lactate; Burkholderia cepacia [Sun 1998b]
- Li+; Burkholderia cepacia [Hohenester 1994, Zhou 1998]
- Na+; Burkholderia cepacia [Hohenester 1994, Zhou 1998, Schnackerz 2006]
- PCMB; Fusarium solani [Esaki 1994]
- phenylhydrazine; Fusarium solani [Esaki 1994]
- phosphono-2-methylalanine; Burkholderia cepacia [Malashkevich 1999]
- pyruvate; Burkholderia cepacia [Sun 1998b]

Ki:
- 1.1 mM for (S)-1-aminoethanephosphonate (pH 7.8, homologous to D-alanine); Burkholderia cepacia [Liu 2002]
- 13 mM for (R)-1-amino-1-phenylethanephosphonate (pH 7.8, homologous to L-phenylglycine); Burkholderia cepacia [Liu 2002]
- 19 mM for (R)-1-aminoethanephosphonate (pH 7.8, homologous to L-alanine); Burkholderia cepacia [Liu 2002]
- 4.9 mM for (R)-1-amino-1-methylpropanephosphonate (pH 7.8, homologous to L-isovaline); Burkholderia cepacia [Liu 2002]
- 6 mM for 1-aminocyclopentanephosphonate (pH 7.8, homologous to aminocyclopropane carboxylate); Burkholderia cepacia [Liu 2002]

KM:
- 0.015 mM for pyruvate (pH 7.8, mutant enzyme Q52A); Burkholderia cepacia [Fogle 2005]
- 0.098 mM for pyruvate (pH 7.5); Burkholderia cepacia [Zhou 1999]
- 0.17 mM for pyruvate; Burkholderia cepacia [Lamatiniere 1971]
- 1.12 mM for 2-aminoisobutanoate (enzyme with Na+ in the metal binding site); Burkholderia cepacia [Zhou 1998]
- 11 mM for 2-aminoisobutanoate (activated by Li+); Burkholderia cepacia [Liu 2004]
- 13 mM for 2-aminoisobutanoate (activated by Na+); Burkholderia cepacia [Liu 2004]
- 18 mM for 2-aminoisobutanoate (activated by Ca2+); Burkholderia cepacia [Liu 2004]
- 2 mM for 2-aminoisobutanoate (activated by K+); Burkholderia cepacia [Liu 2004]
- 2 mM for 2-aminoisobutanoate (enzyme with K+ in the metal binding site); Burkholderia cepacia [Zhou 1998]
- 2 mM for pyruvate; Pseudomonas sp. [Bailey 1967]
- 2.2 mM for 2-aminoisobutanoate (activated by Rb+); Burkholderia cepacia [Liu 2004]
- 2.2 mM for 2-aminoisobutyrate (pH 7.5); Burkholderia cepacia [Zhou 1999]
- 30 mM for 2-aminoisobutanoate (pH 7.8, mutant enzyme Q52A); Burkholderia cepacia [Fogle 2005]
- 33 mM for L-Ala; Pseudomonas sp. [Bailey 1967]
- 4.4 mM for 2-aminoisobutanoate (activated by NH4+); Burkholderia cepacia [Liu 2004]
- 5.8 mM for 2-aminoisobutanoate (activated by Mg2+); Burkholderia cepacia [Liu 2004]
- 6.6 mM for 2-aminoisobutanoate (activated by Tl+); Burkholderia cepacia [Liu 2004]
- 66 mM for 2-aminoisobutanoate (activated by Ba2+); Burkholderia cepacia [Liu 2004]
- 7.3 mM for 2-aminoisobutanoate (activated by Cs+); Burkholderia cepacia [Liu 2004]
- 8.7 mM for 2-aminoisobutanoate; Burkholderia cepacia [Lamatiniere 1971]
- 8.7 mM for 2-aminoisobutanoate (enzyme with Na+ in the metal binding site); Burkholderia cepacia [Zhou 1998]

kcat:
- 0.0012 s-1 for Gly (with pyruvate as cosubstrate, decarboxylation); Burkholderia cepacia [Sun 1998a]
- 0.025 s-1 for alpha-aminomalonate (with pyruvate as cosubstrate, oxidative decarboxylation); Burkholderia cepacia [Sun 1998a]
- 0.033 s-1 for L-Ala (with pyruvate as cosubstrate, decarboxylation); Burkholderia cepacia [Sun 1998a]
- 0.05 s-1 for 2-aminoisobutanoate (activated by Ca2+); Burkholderia cepacia [Liu 2004]
- 0.076 s-1 for 2-aminoisobutanoate (activated by Mg2+); Burkholderia cepacia [Liu 2004]
- 0.12 s-1 for 2-aminoisobutanoate (pH 7.8, mutant enzyme Q52A); Burkholderia cepacia [Fogle 2005]
- 0.12 s-1 for pyruvate (pH 7.8, mutant enzyme Q52A); Burkholderia cepacia [Fogle 2005]
- 0.2 s-1 for D-Ala (with pyruvate as cosubstrate, decarboxylation); Burkholderia cepacia [Sun 1998a]
- 0.86 s-1 for 2-aminoisobutanoate (activated by Li+); Burkholderia cepacia [Liu 2004]
- 0.98 s-1 for 1-amino-1-cyclopentanecarboxylate (with pyruvate as cosubstrate, decarboxylation); Burkholderia cepacia [Sun 1998a]
- 1.29 s-1 for 2-aminoisobutanoate (enzyme with Na+ in the metal binding site); Burkholderia cepacia [Zhou 1998]
- 1.4 s-1 for 2-aminoisobutanoate (activated by Ba2+); Burkholderia cepacia [Liu 2004]
- 1.83 s-1 for 2-aminoisobutanoate (activated by Na+); Burkholderia cepacia [Liu 2004]
- 10.4 s-1 for 2-aminoisobutanoate (activated by K+); Burkholderia cepacia [Liu 2004]
- 13.1 s-1 for 2-aminoisobutanoate (enzyme with K+ in the metal binding site); Burkholderia cepacia [Zhou 1998]
- 2.3 s-1 for 1-amino-1-cyclohexanecarboxylate (with pyruvate as cosubstrate, decarboxylation); Burkholderia cepacia [Sun 1998a]
- 25 s-1 for 2-aminoisobutanoate (with pyruvate as cosubstrate, decarboxylation); Burkholderia cepacia [Sun 1998a]
- 3.8 s-1 for 2-aminoisobutanoate (activated by Cs+); Burkholderia cepacia [Liu 2004]
- 4.47 s-1 for 2-aminoisobutanoate (enzyme with Rb+ in the metal binding site); Burkholderia cepacia [Zhou 1998]
- 4.9 s-1 for 2-aminoisobutanoate (activated by NH4+); Burkholderia cepacia [Liu 2004]
- 5.22 s-1 for 2-aminoisobutanoate (activated by Tl+); Burkholderia cepacia [Liu 2004]
- 7.4 s-1 for 2-aminoisobutanoate (activated by Rb+); Burkholderia cepacia [Liu 2004]

Specific activity:
- 2.43 µmol/min/mg; Burkholderia cepacia [Keller 1990]
- 3.2 µmol/min/mg; Fusarium solani [Esaki 1994]
- 8.8 µmol/min/mg; Burkholderia cepacia [Lamatiniere 1971]

Source tissue:
- mycelium; Fusarium solani [Esaki 1994]

Variants:
- gene knockout mutants display wild-type morphology and pathogenicity, can use alanine as sole nitrogen source, but not 2-methylalanine; Zymoseptoria tritici [Adachi 2003]
- Q52A (85fold decrease in turnover number for decarboxylation half-reaction with 2-aminoisobutyrate and pyruvate, greatly reduced rate of transamination half-reaction and impaired pyridoxamine phosphate binding); Burkholderia cepacia [Fogle 2005]
- Q52E (10000fold decrease in turnover number for decarboxylation half-reaction with 2-aminoisobutyrate and pyruvate, transamination rate is nearly identical to wild-type value); Burkholderia cepacia [Fogle 2005]
- Q52I (100000fold decrease in turnover number for decarboxylation half-reaction with 2-aminoisobutyrate and pyruvate, greatly reduced rate of transamination half-reaction and impaired pyridoxamine phosphate binding); Burkholderia cepacia [Fogle 2005]

Subunits:
- tetramer (4 * 42000, SDS-PAGE); Fusarium solani [Esaki 1994]
- tetramer (4 * 46500, SDS-PAGE); Burkholderia cepacia [Schnackerz 2006]
- tetramer (4 * 46500, alpha4, calculation from crystallographic data); Burkholderia cepacia [Toney 1995]
- tetramer (4 * 47000, ultracentrifugal analysis in presence of 8 M urea or 7 M guanidine HCl); Burkholderia cepacia [Lamatiniere 1971]

Molecular weight:
- 166000 Da (gel filtration); Fusarium solani [Esaki 1994]
- 188000 Da (equilibrium sedimentation); Burkholderia cepacia [Lamatiniere 1971]
- 42000 Da (4 * 42000, SDS-PAGE); Fusarium solani [Esaki 1994]
- 46500 Da (4 * 46500, SDS-PAGE); Burkholderia cepacia [Schnackerz 2006]
- 46500 Da (4 * 46500, alpha4, calculation from crystallographic data); Burkholderia cepacia [Toney 1995]
- 47000 Da (4 * 47000, ultracentrifugal analysis in presence of 8 M urea or 7 M guanidine HCl); Burkholderia cepacia [Lamatiniere 1971]

pH optimum:
- 8; Fusarium solani [Esaki 1994]
- 8.5; Burkholderia cepacia [Schnackerz 2006]

pH range:
- pH-dependence of transamination half-reaction; Burkholderia cepacia [Zhou 1999]
- 6-10 (pH 6.0: about 30% of maximal activity, pH 10.0: about 70% of maximal activity); Fusarium solani [Esaki 1994]

Temperature optimum:
- 60 °C; Fusarium solani [Esaki 1994]

Thermal stability:
- 60 °C (30 min, completely stable); Fusarium solani [Esaki 1994]
- 70 °C (30 min, 85% loss of activity); Fusarium solani [Esaki 1994]

Crystal structure:
- crystal structure at 2.8 A resolution of tzhe enzyme with Li+ or Rb+ bound; Burkholderia cepacia [Hohenester 1994]
- crystal structures at 2.8 A resolution with Li+ and Rb+ bound at the binding site for alkali metal ions which is close to the active site, i.e. site 1; Burkholderia cepacia [Hohenester 1994]
- hanging drop vapor diffusion method, crystal structure of Q52A mutant and wild-type enzyme in complex with pyridoxamine 5'-phosphate; Burkholderia cepacia [Fogle 2005]
- in complex with different aminophosphonate inhibitors; Burkholderia cepacia [Liu 2002]
- in complex with four inhibitors; Burkholderia cepacia [Malashkevich 1999]

Cloning:
- expression in Escherichia coli; Burkholderia cepacia [Zhou 1998, Keller 1990]

Purification:
- recombinant enzyme; Burkholderia cepacia [Keller 1990]

Enzyme: EC 4.1.1.64: 2,2-dialkylglycine decarboxylase (pyruvate).
Class: Lyases > Carbon-carbon lyases > Carboxy-lyases
Synonyms: 2,2-Dialkyl-2-amino acid-pyruvate aminotransferase, alpha-Dialkyl amino acid transaminase, alpha-Dialkylamino acid aminotransferase, alpha-Dialkylamino acid transaminase, Decarboxylase, dialkyl amino acid (pyruvate), DGD, Dialkylamino-acid decarboxylase (pyruvate), dialkylglycine decarboxylase, L-Alanine-alpha-ketobutyrate aminotransferase
Protein:
- Pseudomonas sp., Burkholderia cepacia, Fusarium solani [Koide 1981, Keller 1979, Lamatiniere 1971, Bailey 1967, Hohenester 1994, Zhou 1998, Sun 1998a, Sun 1998b, Zhou 1999, Esaki 1994, Keller 1990, Zhou 2001, Liu 2004, Schnackerz 2006]
- IFO 4176; Aspergillus oryzae [Esaki 1994]
- IFO 4274, low activity; Aspergillus sojae [Esaki 1994]
- IFO 4301, AHU 7165, IAM 2551; Aspergillus parasiticus [Esaki 1994]
- IFO 4389; Aspergillus candidus [Esaki 1994]
- IFO 6745, low activity; Mucor globosus [Esaki 1994]
- low activity; Fusarium merismoides [Esaki 1994]
- DGD1 (Q7Z8J1) (wheat blotch fungus); Zymoseptoria tritici [Adachi 2003]
- dgdA (P16932); Burkholderia cepacia [Toney 1995, Liu 2002, Malashkevich 1999, Fogle 2005, Bassyouni 2012]
Names used:
- DGD; Burkholderia cepacia [Schnackerz 2006]
- dialkylglycine decarboxylase; Burkholderia cepacia [Schnackerz 2006, Bassyouni 2012]

References:
[Koide 1981] Koide, Y.; Honma, M.; Shimomura, T. L-Alanine-alpha-ketobutyrate aminotransferase of Pseudomonas sp. (1981), Agric. Biol. Chem., 45, 775-776.
[Keller 1979] Keller, J.W.; O'Leary, M.H. 3,3,3-Trifluoro-2-aminoisobutyrate: a mechanism-based inhibitor of Pseudomonas cepacia alpha-dialkylamino acid (1979), Biochem. Biophys. Res. Commun., 90, 1104-1110.
[Lamatiniere 1971] Lamatiniere, C.A.; Itho, H.; Dempsey, W.B. alpha-Dialkyl acid transaminase from Pseudomonas cepacia. Purification, crystallization, physical, and kinetic properties (1971), Biochemistry, 10, 4783-4788.
[Bailey 1967] Bailey, G.B.; Dempsey, W.B. Purification and properties of an alpha-dialkyl amino acid transaminase (1967), Biochemistry, 6, 1526-1533.
[Hohenester 1994] Hohenester, E.; Keller, J.W.; Jansonius, J.N. An alkali metal ion size-dependent switch in the active site structure of dialkylglycine decarboxylase (1994), Biochemistry, 33, 13561-13570.
[Zhou 1998] Zhou, X.; Kay, S.; Toney, M.D. Coexisting kinetically distinguishable forms of dialkylglycine decarboxylase engendered by alkali metal ions (1998), Biochemistry, 37, 5761-5769.
[Sun 1998a] Sun, S.; Zabinski, R.F.; Toney, M.D. Reactions of alternate substrates demonstrate stereoelectronic control of reactivity in dialkylglycine decarboxylase (1998), Biochemistry, 37, 3865-3875.
[Sun 1998b] Sun, S.; Bagdassarian, C.K.; Toney, M.D. Pre-steady-state kinetic analysis of the reactions of alternate substrates with dialkylglycine decarboxylase (1998), Biochemistry, 37, 3876-3885.
[Zhou 1999] Zhou, X.; Toney, M.D. pH Studies on the mechanism of the pyridoxal phosphate-dependent dialkylglycine decarboxylase (1999), Biochemistry, 38, 311-320.
[Esaki 1994] Esaki, N.; Watanabe, M.; Kurihara, T.; Soda, K. Fungal thermostable alpha-dialkylamino acid aminotransferase: occurence, purification and characterization (1994), Arch. Microbiol., 161, 110-115.
[Toney 1995] Toney, M.D.; Hohenester, E.; Keller, J.W.; Jansonius, J.N. Structural and mechanistic analysis of two refined crystal structures of the pyridoxal phosphate-dependent enzyme dialkylglycine decarboxylase (1995), J. Mol. Biol., 245, 151-179.
[Keller 1990] Keller, J.W.; Baurick, K.B.; Rutt., G.C.; O'Malley, M.V.; Sonafrank, N.L.; Reynolds, R.A.; Ebbesson, L.O.E.; Vajdos, F.F. Pseudomonas cepacia 2,2-dialkylglycine decarboxylase (1990), J. Biol. Chem., 265, 5531-5539.
[Zhou 2001] Zhou, X.; Jin, X.; Medhekar, R.; Chen, X.; Dieckmann, T.; Toney, M.D. Rapid kinetic and isotopic studies on dialkylglycine decarboxylase (2001), Biochemistry, 40, 1367-1377.
[Liu 2002] Liu, W.; Rogers, C.J.; Fisher, A.J.; Toney, M.D. Aminophosphonate inhibitors of dialkylglycine decarboxylase: structural basis for slow binding inhibition (2002), Biochemistry, 41, 12320-12328.
[Adachi 2003] Adachi, K.; Nelson, G.H.; Peoples, K.A.; DeZwaan, T.M.; Skalchunes, A.R.; Heiniger, R.W.; Shuster, J.R.; Hamer, L.; Tanzer, M.M. Sequence analysis and functional characterization of the dialkylglycine decarboxylase gene DGD1 from Mycosphaerella graminicola (2003), Curr. Genet., 43, 358-363.
[Malashkevich 1999] Malashkevich, V.N.; Strop, P.; Keller, J.W.; Jansonius, J.N.; Toney, M.D. Crystal structures of dialkylglycine decarboxylase inhibitor complexes (1999), J. Mol. Biol., 294, 193-200.
[Liu 2004] Liu, W.; Toney, M.D. Kinetic and thermodynamic analysis of the interaction of cations with dialkylglycine decarboxylase (2004), Biochemistry, 43, 4998-5010.
[Fogle 2005] Fogle, E.J.; Liu, W.; Woon, S.T.; Keller, J.W.; Toney, M.D. Role of Q52 in catalysis of decarboxylation and transamination in dialkylglycine decarboxylase (2005), Biochemistry, 44, 16392-16404.
[Schnackerz 2006] Schnackerz, K.D.; Keller, J.; Phillips, R.S.; Toney, M.D. Ionization state of pyridoxal 5'-phosphate in d-serine dehydratase, dialkylglycine decarboxylase and tyrosine phenol-lyase and the influence of monovalent cations as inferred by (31)P NMR spectroscopy (2006), Biochim. Biophys. Acta, 1764, 230-238.
[Bassyouni 2012] Bassyouni, F.A.; Saleh, T.S.; ElHefnawi, M.M.; Abd El-Moez, S.I.; El-Senousy, W.M.; Abdel-Rehim, M.E. Synthesis, pharmacological activity evaluation and molecular modeling of new polynuclear heterocyclic compounds containing benzimidazole derivatives (2012), Arch. Pharm. Res., 35, 2063-2075.